MNXR130514: gentamicin 3-N-acetyltransferase

Reaction: acetyl-CoA (MNXM1104266) + Sisomine (MNXM169114) = N3'-Acetylsisomine (MNXM168633) + CoA (MNXM727276)
Not balanced or not checked.
Compounds:
- acetyl-CoA (MNXM1104266; chebi:57288), C23H34N7O17P3S, charge -4, SMILES CC(=O)SCCNC(=O)CCNC(=O)[C@H](O)C(C)(C)COP(=O)([O-])OP(=O)([O-])OC[C@H]1O[C@@H](N2C=NC3=C2N=CN=C3N)[C@H](O)[C@@H]1OP(=O)([O-])[O-]
- Sisomine (MNXM169114; sabiorkM:26579)
- N3'-Acetylsisomine (MNXM168633; sabiorkM:26578)
- CoA (MNXM727276; chebi:57287), C21H32N7O16P3S, charge -4, SMILES CC(C)(COP(=O)([O-])OP(=O)([O-])OC[C@H]1O[C@@H](N2C=NC3=C2N=CN=C3N)[C@H](O)[C@@H]1OP(=O)([O-])[O-])[C@@H](O)C(=O)NCCC(=O)NCCS
EC numbers: 2.3.1.60 (gentamicin 3-N-acetyltransferase)

The same reaction in each source database:
- SABIO-RK 11458: Acetyl-CoA + Sisomine = Coenzyme A + N3'-Acetylsisomine
